Organism: Homo sapiens
Source: PhosphoSitePlus regulatory sites

Modified sites with a known effect (1):
- S10 phosphorylation: DSVYRTRsLGVAAEG | function: intracellular localization | PMID 30987732

Protein: GNMT (glycine N-methyltransferase)
Protein type: Amino Acid Metabolism - glycine, serine and threonine; EC 2.1.1.20; METHYLTRANSFERASE; Methyltransferase
UniProt: Q14749
